L-proline biosynthesis in Aliivibrio fischeri (strain MJ11) (Vibrio fischeri)

Class: Amino-acid biosynthesis

Sub-pathway: L-glutamate 5-semialdehyde from L-glutamate
Step 2 of 2: Gamma-glutamyl phosphate reductase, gene proA (VFMJ11_0760), UniProt B5FBJ5, EC 1.2.1.41
  L-glutamate 5-semialdehyde + phosphate + NADP(+) = L-glutamyl 5-phosphate + NADPH + H(+) [RHEA:19541]
  Location: Cytoplasm
  Evidence for the pathway: by sequence model
